# mans-3, Protein T03G11.4 (Caenorhabditis elegans)

Lipid-related gene in the LIPID MAPS Proteome Database (LMP008035). Gene ID 180787. UniProt Q22120.

Synonyms: CELE_T03G11.4
GO function: calcium ion binding (IEA); mannosyl-oligosaccharide 1,2-alpha-mannosidase activity (IEA)
GO component: membrane (IEA)
Domains: Glyco_hydro_47